Curated chemical-gene interactions, Comparative Toxicogenomics Database
Organism: Cricetulus griseus

Interactions in context:
- the compound inhibits the reaction [AKR1B1 protein results in decreased susceptibility to Acrolein] (PMID 14676331)
- the compound inhibits the reaction [AKR1B1 protein results in decreased susceptibility to glycolaldehyde] (PMID 14676331)
- the compound inhibits the reaction [[Ethoxyquin results in increased activity of AKR1B1 protein] which results in decreased susceptibility to Acrolein] (PMID 14676331)
- the compound inhibits the reaction [[Ethoxyquin results in increased activity of AKR1B1 protein] which results in decreased susceptibility to glycolaldehyde] (PMID 14676331)

Compound: alrestatin (MeSH C016212)
